2-Octaprenylphenol (cpd03444) in ModelSEED biochemistry

formula C46H70O, charge 0, mass 638.0; SMILES CC(C)=CCC/C(C)=C/CC/C(C)=C/CC/C(C)=C/CC/C(C)=C/CC/C(C)=C/CC/C(C)=C/CC/C(C)=C/Cc1ccccc1O; InChIKey VUNQJPPPTJIREN-CMAXTTDKSA-N

Synonyms: 2-[(2E,6E,10E,14E,18E,22E,26E)-3,7,11,15,19,23,27,31-OCTAMETHYLDOTRIACONTA-2,6,10,14,18,22,26,30-OCTAENYL]PHENOL; 2-[(2E,6E,10E,14E,18E,22E,26E)-3,7,11,15,19,23,27,31-octamethyldotriaconta-2,6,10,14,18,22,26,30-octaen-1-yl]phenol; 2-all-trans-octaprenylphenol

KEGG C05810; MetaCyc 2-OCTAPRENYLPHENOL; ChEBI 40407; BiGG 2oph

Formed in:
- H+ + 3-Octaprenyl-4-hydroxybenzoate => CO2 + 2-Octaprenylphenol (rxn03393, EC 4.1.1.-)
Consumed in:
- NADPH + O2 + H+ + 2-Octaprenylphenol => H2O + NADP + 2-Octaprenyl-6-hydroxyphenol (rxn03394, EC 1.14.13.-)
- 0.5 O2 + 2-Octaprenylphenol => 2-Octaprenyl-6-hydroxyphenol (rxn09044)
- 3 H2O + 2 ATP + NAD + 2-Octaprenylphenol <=> NADH + 2 ADP + 2 Phosphate + 3 H+ + 2-Octaprenyl-6-hydroxyphenol (rxn09045)
- O2 + 2 2-Octaprenylphenol => 2 2-Octaprenyl-6-hydroxyphenol (rxn12225)
- CO2 + 2-Octaprenylphenol => ADP + 3-Octaprenyl-4-hydroxybenzoate (rxn31691, EC 4.1.1.-)